MNXR108654: 3-methylbutanoyl-CoA:enzyme N6-(dihydrolipoyl)lysine S-(3-methylbutanoyl)transferase

Reaction: 3-methylbutanoyl-CoA (MNXM1363975) + Enzyme N6-(dihydrolipoyl)lysine (MNXM731216) = CoA (MNXM727276) + [Dihydrolipoyllysine-residue (2-methylpropanoyl)transferase] S-(3-methylbutanoyl)dihydrolipoyllysine (MNXM730791)
Not balanced or not checked.
Compounds:
- 3-methylbutanoyl-CoA (MNXM1363975; chebi:57345), C26H40N7O17P3S, charge -4, SMILES CC(C)CC(=O)SCCNC(=O)CCNC(=O)[C@H](O)C(C)(C)COP(=O)([O-])OP(=O)([O-])OC[C@H]1O[C@@H](N2C=NC3=C2N=CN=C3N)[C@H](O)[C@@H]1OP(=O)([O-])[O-]
- Enzyme N6-(dihydrolipoyl)lysine (MNXM731216; keggC:C15973), C8H16NOS2*, charge 0, SMILES [*]NC(=O)CCCC[C@@H](S)CCS
- CoA (MNXM727276; chebi:57287), C21H32N7O16P3S, charge -4, SMILES CC(C)(COP(=O)([O-])OP(=O)([O-])OC[C@H]1O[C@@H](N2C=NC3=C2N=CN=C3N)[C@H](O)[C@@H]1OP(=O)([O-])[O-])[C@@H](O)C(=O)NCCC(=O)NCCS
- [Dihydrolipoyllysine-residue (2-methylpropanoyl)transferase] S-(3-methylbutanoyl)dihydrolipoyllysine (MNXM730791; keggC:C15975), C13H24NO2S2*, charge 0, SMILES [*]NC(=O)CCCC[C@@H](S)CCSC(=O)CC(C)C
EC numbers: 2.3.1.168 (dihydrolipoyllysine-residue (2-methylpropanoyl)transferase)

The same reaction in each source database:
- KEGG R04097 (3-methylbutanoyl-CoA:enzyme N6-(dihydrolipoyl)lysine S-(3-methylbutanoyl)transferase): 3-Methylbutanoyl-CoA + Enzyme N6-(dihydrolipoyl)lysine <=> CoA + [Dihydrolipoyllysine-residue (2-methylpropanoyl)transferase] S-(3-methylbutanoyl)dihydrolipoyllysine
